Major elements of the noncanonical PCP Wnt signaling pathway
Next Generation Sequencing Analysis of Gene Regulation in the Rat Model of Retinopathy of Prematurity. Rachel M. Griffith, et al. Doc Ophthalmol. ;127(1):13-31. PMC3775648, F2

Major elements of the noncanonical PCP Wnt signaling pathway. Symbology as in .

Automatic matches of the figure's words to Homo sapiens gene names (unchecked): WNT5A, WNT4, WNT11, WNT5B, VANGL2, VANGL1, ROR1, CELSR2, CELSR3, FZD6, ROR2, PRICKLE2, PRICKLE1, ANKRD6, DVL1, RAC1, DAAM1, DAAM2, MAP3K7, MAP3K3, MAP3K4, MAP3K1, MAP3K2, MAP3K6, RHOA, MAP3K11, MAP3K9, MAP3K8, MAP3K10, MAP3K12, MAP3K13, MAP3K14, ROCK2, MAP2K7, MAP2K4, MAPK9, MAPK10, MAPK8
